Organism: Homo sapiens
Category: Metabolite Pathway / Metabolic

## Compounds and other labels in the diagram
Amino acids; Antigen; Protein

Pathway: Streptococcus pneumoniae type 18C capsular polysaccharide diphtheria CRM197 protein conjugate antigen Drug Metabolism (SMP0128173)